# CACNG1
Organism: Homo sapiens

Complexes listed under this subunit:
1. Cav1.1 voltage-gated calcium channel complex, CACNA2D3-CACNB4-CACNG1 variant: CACNB4, CACNG1, CACNA1S, CACNA2D3 x2 [ComplexPortal; PMID 15111104, 14755292, 27273705, 26680202, 16382099]
2. Cav1.1 voltage-gated calcium channel complex, CACNA2D3-CACNB3-CACNG1 variant: CACNB3, CACNG1, CACNA1S, CACNA2D3 x2 [ComplexPortal; PMID 15111104, 14755292, 27273705, 26680202, 16382099]
3. Cav1.1 voltage-gated calcium channel complex, CACNA2D3-CACNB2-CACNG1 variant: CACNG1, CACNB2, CACNA1S, CACNA2D3 x2 [ComplexPortal; PMID 15111104, 14755292, 27273705, 26680202, 16382099]
4. Cav1.1 voltage-gated calcium channel complex, CACNA2D3-CACNB1-CACNG1 variant: CACNB1, CACNG1, CACNA1S, CACNA2D3 x2 [ComplexPortal; PMID 15111104, 14755292, 27273705, 26680202, 16382099]
5. Cav1.1 voltage-gated calcium channel complex, CACNA2D2-CACNB4-CACNG1 variant: CACNB4, CACNG1, CACNA1S, CACNA2D2 x2 [ComplexPortal; PMID 15111104, 18688235, 27273705, 14755292, 26680202, 16382099]
6. Cav1.1 voltage-gated calcium channel complex, CACNA2D2-CACNB2-CACNG1 variant: CACNG1, CACNB2, CACNA1S, CACNA2D2 x2 [ComplexPortal; PMID 15111104, 18688235, 27273705, 14755292, 26680202, 16382099]
7. Cav1.1 voltage-gated calcium channel complex, CACNA2D4-CACNB4-CACNG1 variant: CACNB4, CACNG1, CACNA1S, CACNA2D4 x2 [ComplexPortal; PMID 15111104, 18688235, 27273705, 14755292, 26680202, 16382099]
8. Cav1.1 voltage-gated calcium channel complex, CACNA2D4-CACNB2-CACNG1 variant: CACNG1, CACNB2, CACNA1S, CACNA2D4 x2 [ComplexPortal; PMID 15111104, 18688235, 27273705, 14755292, 26680202, 16382099]
9. Cav1.1 voltage-gated calcium channel complex, CACNA2D4-CACNB3-CACNG1 variant: CACNB3, CACNG1, CACNA1S, CACNA2D4 x2 [ComplexPortal; PMID 15111104, 18688235, 27273705, 14755292, 26680202, 16382099]
10. Cav1.1 voltage-gated calcium channel complex, CACNA2D2-CACNB1-CACNG1 variant: CACNB1, CACNG1, CACNA1S, CACNA2D2 x2 [ComplexPortal; PMID 15111104, 18688235, 27273705, 14755292, 26680202, 16382099]
11. Cav1.1 voltage-gated calcium channel complex, CACNA2D4-CACNB1-CACNG1 variant: CACNB1, CACNG1, CACNA1S, CACNA2D4 x2 [ComplexPortal; PMID 15111104, 18688235, 27273705, 14755292, 26680202, 16382099]
12. Cav1.1 voltage-gated calcium channel complex, CACNA2D2-CACNB3-CACNG1 variant: CACNB3, CACNG1, CACNA1S, CACNA2D2 x2 [ComplexPortal; PMID 15111104, 18688235, 27273705, 14755292, 26680202, 16382099]